CTP biosynthesis via de novo pathway in Desulfitobacterium hafniense (strain Y51)

Class: Pyrimidine metabolism

Sub-pathway: UDP from UMP (UMPK route)
Step 1 of 1: Uridylate kinase, gene pyrH (DSY2544), UniProt Q24UF9, EC 2.7.4.22
  UMP + ATP = UDP + ADP [RHEA:24400]
  Regulation: Allosterically activated by GTP. Inhibited by UTP.
  Location: Cytoplasm
  Function: Catalyzes the reversible phosphorylation of UMP to UDP.
  Evidence for the pathway: by sequence model

Sub-pathway: CTP from UDP
Step 2 of 2: CTP synthase, gene pyrG (DSY4944), UniProt Q24MK9, EC 6.3.4.2
  UTP + L-glutamine + ATP + H2O = CTP + L-glutamate + ADP + phosphate + 2 H(+) [RHEA:26426]
  L-glutamine + H2O = L-glutamate + NH4(+) [RHEA:15889]
  UTP + NH4(+) + ATP = CTP + ADP + phosphate + 2 H(+) [RHEA:16597]
  Regulation: Allosterically activated by GTP, when glutamine is the substrate; GTP has no effect on the reaction when ammonia is the substrate. The allosteric effector GTP functions by stabilizing the protein conformation that binds the tetrahedral intermediate(s) formed during glutamine hydrolysis. Inhibited by the product CTP, via allosteric rather than competitive inhibition.
  Function: Catalyzes the ATP-dependent amination of UTP to CTP with either L-glutamine or ammonia as the source of nitrogen. Regulates intracellular CTP levels through interactions with the four ribonucleotide triphosphates.
  Evidence for the pathway: by sequence model
